Schematic immunomodulatory activity of GMSCs
Stemness Potency of Human Gingival Cells—Application in Anticancer Therapies and Clinical Trials. Katarzyna Stefańska, et al. Cells. 2020 Aug;9(8):1916. PMC7464983, F2

A schematic immunomodulatory activity of GMSCs. GMSCs exert apoptotic effects on T-cells via FasL/Fas pathway, and FasL expression and IL-10 secretion by GMSCs is enhanced by hypoxia. In response to IFNγ produced by activated T cells, GMSCs secrete IDO and IL-10, which inhibit T cells’ proliferation and IFNγ secretion. GMSCs elicit M2 polarization of macrophages via secretion of IL-6 and GM-CSF, which results in an increased expression of CD206, higher secretion of IL-6 and TGFβ and reduced production of TNFα by M2 macrophages. The activation and differentiation of dendritic cells is attenuated via PGE2-dependent mechanism, as well as the activation and degranulation of mast cells. Additionally, TNFα secreted by mast cells increases the production of PGE2 in GMSCs. PGE2 is also responsible for CD8+ T cells’ inhibition and Treg and Th17 cells’ stimulation. Abbreviations: IDO—indoleamine 2,3-dioxygenase, IL-10—interleukin 10, IL-6—interleukin 6, IL-4—interleukin 4, FasL—Fas ligand, GM-CSF—granulocyte-macrophage colony-stimulating factor, COX2—cyclooxygenase 2, PGE2—prostaglandin E2, IFNγ—interferon γ, TGFβ—transforming growth factor β, TNFα—tumor necrosis factor α, FOXP3—forkhead box P3. Created with BioRender.

Candidate Homo sapiens genes, from OCR of the figure and alias matching: CD4, TNF, CD8A, CD8B, FAS, LEFTY2
